# Citroxanthin
KEGG compound C08605
Also called: Mutatochrome

## Properties
Formula: C40H56O
Exact mass: 552.4331
Mol weight: 552.87

## Classification
Lipids > PR  Prenol lipids > PR01 Isoprenoids > PR0107 C40 isoprenoids (tetraterpenes)
Phytochemical compounds > Terpenoids > Carotenoids and apocarotenoids > Carotenoids

## Cross-references
CAS: 515-06-0
PubChem: 10798
ChEBI: 7037
LIPIDMAPS: LMPR01070277
KNApSAcK: C00003779
NIKKAJI: J15.937I
